MNXR177337: RXN-8845.c

Reaction: (2Z,4E)-2-aminomuconate + H2O = (3Z)-2-oxohex-3-enedioate + NH4(+)
Mass and charge balanced.
Compounds:
- (2Z,4E)-2-aminomuconate (MNXM1370999; chebi:77859), C6H6NO4, charge -1, SMILES [NH3+]/C(=C\C=C\C(=O)[O-])C(=O)[O-]
- H2O (WATER; mnx:WATER), H2O, charge 0, SMILES [H]O[H]
- (3Z)-2-oxohex-3-enedioate (MNXM656; chebi:64011), C6H4O5, charge -2, SMILES O=C([O-])C/C=C\C(=O)C(=O)[O-]
- NH4(+) (MNXM729302; chebi:28938), H4N, charge 1, SMILES [H][N+]([H])([H])[H]

The same reaction in each source database:
- ModelSEED rxn25192 (RXN-8845.c): H2O + o-Aminomuconate = NH3 + (3Z)-2-oxohex-3-enedioate
